Caption: Glycerol-gluconeogenesis is directly interrogated by determining the fraction of 13C3 enrichment in blood glucose using NMR spectroscopic quantification of 13C–labeled glucose isotopomers. Total 13C enrichment in plasma glucose is measured by the sum of all glucose isotopomers with excess 13C. Empagliflozin treatment may decrease visceral adipose tissue thereby reducing its contribution of cold (endogenous) glycerol and/or cold PEPCK-derived substrates into this pathway (red hashed flat arrow). Additional information about specific pathways is derived from specific glucose isotopomers. Initially, glycerol is phosphorylated in the liver by glycerol kinase and is converted to DHAP and GA3P. Direct production of glucose via gluconeogenesis occurs by condensation of DHAP and GA3P to form carbons 1–3 and 4–6 of glucose, respectively. Therefore, quantification of [1,2,3-13C3] glucose and of [4,5,6-13C3] glucose reflects primarily direct hepatic gluconeogenesis from ingested [U-13C3] glycerol (black filled circles). Passage of [1,2,3-13C3] G6P through the PPP produces [1,2-13C2] F6P and subsequently [1,2-13C2] glucose so that the quantification of [1,2-13C2] glucose reflects PPP activity (red filled circles). Metabolism of [U-13C3] glycerol to [U-13C3] pyruvate followed by either decarboxylation to [U-13C2] acetyl-CoA or carboxylation to [1,2,3-13C3] oxaloacetate allows rearrangement of 13C in the TCA cycle to form PEP. Two possible PEP isotopomers through glycerol metabolism in the TCA cycle are [1,2-13C2]- and [2,3-13C2] PEP. Conversion to PEP and metabolism to glucose will produce [4,5-13C2]- or [5,6-13C2] glucose (green filled circles). Since the PPP does not disrupt carbon–carbon bonds in carbons 4–6 of glucose, the presence of [4,5-13C2]- or [5,6-13C2] glucose indicates metabolism of [U-13C3] glycerol through the TCA cycle prior to gluconeogenesis. DHAP = dihydroxyacetone phosphate; GA3P = glyceraldehyde 3-phosphate; G6P = glucose 6-phosphate; F6P = fructose 6-phosphate; NMR = nuclear magnetic resonance; PEP = phosphoenolpyruvate; PEPCK = PEP carboxykinase; PPP = pentose phosphate pathway, TCA = tricarboxylic acid; TPI = triose phosphate isomerase.
Paper: Effects of empagliflozin treatment on glycerol-derived hepatic gluconeogenesis in obese adults: a randomized clinical trial. Ian J. Neeland, et al. Obesity (Silver Spring). ;28(7):1254-1262. PMC7316140, F6
Pathway figure: Hypothesized effect of empagliflozin on glycerol-derived hepatic gluconeogenesis
